P2ry14
Organism: Mus musculus
Protein name: P2Y purinoceptor 14

Ligands in cell-cell communication lists:
1. Qrfp (Orexigenic neuropeptide QRFP): listed by Baccin 2020, Cain 2020, LIANA mouse consensus, NicheNet v1, OmniPath ligrecextra, Skelly 2018; stimulation; secreted ligand; curators' verdict: not expressed; PMID 12714592
2. Agt (Angiotensinogen): listed by NicheNet v1; predicted
3. Anxa1 (Annexin A1): listed by NicheNet v1; predicted
4. Apln (Apelin): listed by NicheNet v1; predicted
5. Apob (Apolipoprotein B-100): listed by NicheNet v1; predicted
6. App (Amyloid-beta precursor protein): listed by NicheNet v1; predicted
7. C3 (Complement C3): listed by NicheNet v1; predicted
8. Ccl19 (C-C motif chemokine 19): listed by NicheNet v1; predicted
9. Ccl20 (C-C motif chemokine 20): listed by NicheNet v1; predicted
10. Ccl21a (C-C motif chemokine 21a): listed by NicheNet v1; predicted
11. Ccl25 (C-C motif chemokine 25): listed by NicheNet v1; predicted
12. Ccl28 (C-C motif chemokine 28): listed by NicheNet v1; predicted
13. Ccl5 (C-C motif chemokine 5): listed by NicheNet v1; predicted
14. Cort (Cortistatin): listed by NicheNet v1; predicted
15. Cxcl1 (Growth-regulated alpha protein): listed by NicheNet v1; predicted
16. Cxcl10 (C-X-C motif chemokine 10): listed by NicheNet v1; predicted
17. Cxcl11 (C-X-C motif chemokine 11): listed by NicheNet v1; predicted
18. Cxcl12 (Stromal cell-derived factor 1): listed by NicheNet v1; predicted
19. Cxcl13 (C-X-C motif chemokine 13): listed by NicheNet v1; predicted
20. Cxcl16 (C-X-C motif chemokine 16): listed by NicheNet v1; predicted
21. Cxcl2 (C-X-C motif chemokine 2): listed by NicheNet v1; predicted
22. Cxcl5 (C-X-C motif chemokine 5): listed by NicheNet v1; predicted
23. Cxcl9 (C-X-C motif chemokine 9): listed by NicheNet v1; predicted
24. Gal (Galanin peptides): listed by NicheNet v1; predicted
25. Gm13306: listed by NicheNet v1; predicted
26. Hc: listed by NicheNet v1; predicted
27. Hebp1 (Heme-binding protein 1): listed by NicheNet v1; predicted
28. Insl5 (Insulin-like peptide INSL5): listed by NicheNet v1; predicted
29. Kng1 (Kininogen-1): listed by NicheNet v1; predicted
30. Nms (Neuromedin-S): listed by NicheNet v1; predicted
31. Nmu (Neuromedin-U): listed by NicheNet v1; predicted
32. Npb (Neuropeptide B): listed by NicheNet v1; predicted
33. Npw: listed by NicheNet v1; predicted
34. Npy (Pro-neuropeptide Y): listed by NicheNet v1; predicted
35. Pdyn (Proenkephalin-B): listed by NicheNet v1; predicted
36. Penk (Proenkephalin-A): listed by NicheNet v1; predicted
37. Pf4 (Platelet factor 4): listed by NicheNet v1; predicted
38. Pmch (Pro-MCH): listed by NicheNet v1; predicted
39. Pnoc (Prepronociceptin): listed by NicheNet v1; predicted
40. Pomc (Pro-opiomelanocortin): listed by NicheNet v1; predicted
41. Ppbp: listed by NicheNet v1; predicted
42. Ppy (Pancreatic polypeptide prohormone): listed by NicheNet v1; predicted
43. Pyy (Peptide YY): listed by NicheNet v1; predicted
44. Rln3 (Relaxin-3): listed by NicheNet v1; predicted
45. Saa1 (Serum amyloid A-1 protein): listed by NicheNet v1; predicted
46. Sst (Somatostatin): listed by NicheNet v1; predicted
47. Uridine 5'-diphosphate: listed by MEBOCOST; metabolite receptor
48. Uridine diphosphate glucose: listed by MEBOCOST; metabolite receptor; PMID 24335194
49. Uridine diphosphategalactose: listed by MEBOCOST; metabolite receptor